Organism: Magnetococcus marinus (strain ATCC BAA-1437 / JCM 17883 / MC-1)

Member: D-alanine--D-alanine ligase, gene ddl (Mmc1_0750), UniProt A0L5M8, EC 6.3.2.4
  2 D-alanine + ATP = D-alanyl-D-alanine + ADP + phosphate + H(+) [RHEA:11224]
  Cofactors: Mg(2+), Mn(2+)
  Location: Cytoplasm
  Function: Cell wall formation.
  Evidence for the pathway: by sequence model
Member: Phospho-N-acetylmuramoyl-pentapeptide-transferase, gene mraY (Mmc1_0756), UniProt A0L5N4, EC 2.7.8.13
  UDP-N-acetyl-alpha-D-muramoyl-L-alanyl-gamma-D-glutamyl-meso-2,6-diaminopimeloyl-D-alanyl-D-alanine + di-trans,octa-cis-undecaprenyl phosphate = di-trans,octa-cis-undecaprenyl diphospho-N-acetyl-alpha-D-muramoyl-L-alanyl-D-glutamyl-meso-2,6-diaminopimeloyl-D-alanyl-D-alanine + UMP [RHEA:28386]
  Cofactors: Mg(2+)
  Location: Cell inner membrane; Multi-pass membrane protein
  Evidence for the pathway: by sequence model
Member: UDP-N-acetylglucosamine 1-carboxyvinyltransferase, gene murA (Mmc1_1221), UniProt A0L6Y9, EC 2.5.1.7
  phosphoenolpyruvate + UDP-N-acetyl-alpha-D-glucosamine = UDP-N-acetyl-3-O-(1-carboxyvinyl)-alpha-D-glucosamine + phosphate [RHEA:18681]
  Location: Cytoplasm
  Evidence for the pathway: by sequence model
Member: UDP-N-acetylenolpyruvoylglucosamine reductase, gene murB (Mmc1_0751), UniProt A0L5M9, EC 1.3.1.98
  UDP-N-acetyl-alpha-D-muramate + NADP(+) = UDP-N-acetyl-3-O-(1-carboxyvinyl)-alpha-D-glucosamine + NADPH + H(+) [RHEA:12248]
  Cofactors: FAD
  Location: Cytoplasm
  Evidence for the pathway: by sequence model
Member: UDP-N-acetylmuramate--L-alanine ligase, gene murC (Mmc1_0752), UniProt A0L5N0, EC 6.3.2.8
  UDP-N-acetyl-alpha-D-muramate + L-alanine + ATP = UDP-N-acetyl-alpha-D-muramoyl-L-alanine + ADP + phosphate + H(+) [RHEA:23372]
  Location: Cytoplasm
  Function: Cell wall formation.
  Evidence for the pathway: by sequence model
Member: UDP-N-acetylglucosamine--N-acetylmuramyl-(pentapeptide) pyrophosphoryl-undecaprenol N-acetylglucosamine transferase, gene murG (Mmc1_0753), UniProt A0L5N1, EC 2.4.1.227
  di-trans,octa-cis-undecaprenyl diphospho-N-acetyl-alpha-D-muramoyl-L-alanyl-D-glutamyl-meso-2,6-diaminopimeloyl-D-alanyl-D-alanine + UDP-N-acetyl-alpha-D-glucosamine = di-trans,octa-cis-undecaprenyl diphospho-[N-acetyl-alpha-D-glucosaminyl-(1->4)]-N-acetyl-alpha-D-muramoyl-L-alanyl-D-glutamyl-meso-2,6-diaminopimeloyl-D-alanyl-D-alanine + UDP + H(+) [RHEA:31227]
  Location: Cell inner membrane; Peripheral membrane protein; Cytoplasmic side
  Evidence for the pathway: by sequence model

Pathway: peptidoglycan biosynthesis (cell wall biogenesis) in Magnetococcus marinus (strain ATCC BAA-1437 / JCM 17883 / MC-1).
